Organism: Homo sapiens

Regulation collected from pathway and interaction resources:
PRKCA (Protein kinase C alpha type) acts on [this gene product] [PhosphoSite, iPTMnet; PMID 18772238, 19193607, 19731965, 19765076, 20143870, 23354097, 25957086, 26714229, 28435049, 29718759, 32502935, 34314739, 7678248, 7683525]
FOXO1 (Forkhead box protein O1) activates [this gene product] [ACSN, SPIKE, Wang; PMID 10102273, 18056423, 9707622, 10358075, 10358076, 10913147, 12493691, 18391971, 18985696]
IGF2 (Insulin-like growth factor 2) inhibits [this gene product] [BioGRID, DIP, HINT, HPRD, Wang; PMID 10810289, 22578544, 10407151, 33961781]
HIF1A (Hypoxia-inducible factor 1-alpha) activates [this gene product] [ACSN, Wang; PMID 10102273, 18056423, 9707622]
ARNT+HIF1A complex activates [this gene product] [SPIKE; PMID 14517667]
MMP26 (Matrix metalloproteinase-26) acts on [this gene product] [HPRD, HPRD-phos; PMID 12119297]
Signalling regulators without a cited paper, each activates [this gene product]: ARNT, EHMT1, FOXA2, HNF1A, NR3C1, PAPPA, RLN1 [Wang]
Signalling regulators without a cited paper, each acts on [this gene product]: CSNK2A1 [HPRD, PhosphoSite, iPTMnet, phosphoELM]
Signalling regulators without a cited paper, each inhibits [this gene product]: HOXA10, INS, TGFB1 [Wang]
FOXO1 (Forkhead box protein O1) activates (majority of sources) or inhibits [this gene product] [DoRothEA-A, ExTRI, HTRI, HTRIdb, NTNU.Curated, SIGNOR, TFactS, TFe, TRRUST, DoRothEA confidence A; PMID 10358014, 10358076, 10385407, 10702299, 10973497, 11570877, 11733864, 12163409, 12493691, 15200677, 15987820, 16690806, 17341623, 17426286, 17609436, 17923482, 21401636, 23603247, 24174424]
HNF1A (Hepatocyte nuclear factor 1-alpha) induces transcription of [this gene product] [DoRothEA-A, ExTRI, GEREDB, HTRI, HTRIdb, NTNU.Curated, TRRUST, DoRothEA confidence A; PMID 7678342, 7683517, 7684229, 7692852, 9369450]
PGR (Progesterone receptor) induces transcription of [this gene product] [ExTRI, NTNU.Curated, RegNetwork, TRED, TRRUST, DoRothEA confidence A; PMID 10459849, 11117526, 12489992, 15987820, 9178756]
HOXA10 (Homeobox protein Hox-A10) induces transcription of [this gene product] [ExTRI, GEREDB, RegNetwork, SIGNOR, TRED, TRRUST, DoRothEA confidence A; PMID 12493691, 15200677, 17350963, 20478621]
NR3C1 (Glucocorticoid receptor) induces transcription of [this gene product] [ExTRI, NTNU.Curated; PMID 18483179, 23161582, 9369450]
SP1 (Transcription factor Sp1) induces transcription of [this gene product] [DoRothEA-A, ENCODE-proximal, GEREDB, HTRI, HTRIdb, RegNetwork, TRED, TRRUST, DoRothEA confidence A; PMID 2849945, 8544848, 9329821]
FOXM1 (Forkhead box protein M1) induces transcription of [this gene product] [ExTRI, NTNU.Curated; PMID 7524494, 8817653]
FOXO4 (Forkhead box protein O4) induces transcription of [this gene product] [DoRothEA-A, GOA, PAZAR, TFe, DoRothEA confidence A; PMID 10217147, 11689711]
PPARA (Peroxisome proliferator-activated receptor alpha) induces transcription of [this gene product] [ExTRI, NTNU.Curated, TRRUST, DoRothEA confidence D; PMID 17062566, 20110263]
SP3 (Transcription factor Sp3) induces transcription of [this gene product] [ExTRI, RegNetwork, TRED, TRRUST, DoRothEA confidence A; PMID 8776721, 9329821]
AR (Androgen receptor) regulates transcription of [this gene product] [HTRIdb; PMID 20610535]
ATF4 (Cyclic AMP-dependent transcription factor ATF-4) induces transcription of [this gene product] [ExTRI, TRRUST, DoRothEA confidence D; PMID 16687408]
CEBPB (CCAAT/enhancer-binding protein beta) induces transcription of [this gene product] [ExTRI, NTNU.Curated; PMID 24248464]
E2F4 (Transcription factor E2F4) regulates transcription of [this gene product] [HTRIdb; PMID 17531812]
ETS1 (Protein C-ets-1) induces transcription of [this gene product] [TRRUST, DoRothEA confidence D; PMID 21401636]
EZH2 (Histone-lysine N-methyltransferase EZH2) induces transcription of [this gene product] [TRRUST; PMID 21903722]
HDAC9 (Histone deacetylase 9) represses transcription of [this gene product] [TRRUST; PMID 12609987]
HOXB4 (Homeobox protein Hox-B4) induces transcription of [this gene product] [SIGNOR; PMID 12489992]
NFYA (Nuclear transcription factor Y subunit alpha) induces transcription of [this gene product] [HTRI, HTRIdb, DoRothEA confidence D; PMID 10687862]
NFYB (Nuclear transcription factor Y subunit beta) induces transcription of [this gene product] [HTRI, HTRIdb, DoRothEA confidence D; PMID 10687862]
STAT3 (Signal transducer and activator of transcription 3) induces transcription of [this gene product] [ExTRI, NTNU.Curated; PMID 11134330]
TEAD4 (Transcriptional enhancer factor TEF-3) induces transcription of [this gene product] [ExTRI, NTNU.Curated; PMID 22843786]
USF1 (Upstream stimulatory factor 1) induces transcription of [this gene product] [ExTRI, NTNU.Curated; PMID 11606429]
WWTR1 (WW domain-containing transcription regulator protein 1) induces transcription of [this gene product] [TRRUST; PMID 20164440]
Transcription factors without a cited paper, each regulates transcription of [this gene product]: CEBPA [PAZAR, RegNetwork, TRED, DoRothEA confidence A]; HIF1A [RegNetwork, TFe, TRED, DoRothEA confidence A]
Transcription factors without a cited paper, each induces transcription of [this gene product]: MED14 [KEGG-MEDICUS]
hsa-miR-29c targets the mRNA of [this gene product] [miRTarBase; PMID 21436257]
hsa-miR-542-3p targets the mRNA of [this gene product] [miRTarBase; PMID 28051155]
Small molecules without a cited paper, each acts on [this gene product]: 2733335, 50225, 5284616, 5743 [CancerDrugsDB]
Phosphorylation at Ser123 by PRKCA [PhosphoSite]
Phosphorylation at Ser126 by CSNK2A1 [HPRD, PhosphoSite, phosphoELM]; PRKCA [PhosphoSite]
Phosphorylation at Ser144 by CSNK2A1 [HPRD, PhosphoSite, phosphoELM]; PRKCA [PhosphoSite]
Cleavage at His165 by MMP26 [HPRD; PMID 12119297]
Phosphorylation at Ser194 by CSNK2A1 [HPRD, PhosphoSite, phosphoELM]; PRKCA [PhosphoSite]

Intercellular roles and location: ecm, extracellular, intracellular, ligand regulator, secreted
SignaLink pathways: Receptor tyrosine kinase

Target: IGFBP1
Identifier: P08833
Protein name: Insulin-like growth factor-binding protein 1